Pathway figure: Schematic overview of underlying pathophysiology and targeted therapies in neurofibromatosis 1 (NF1)-associated malignant peripheral nerve sheath tumors (MPNSTs)
Paper: Cancer of the Peripheral Nerve in Neurofibromatosis Type 1. Verena Staedtke, et al. Neurotherapeutics. 2017 Apr;14(2):298-306. PMC5398990, F3
Text mining of the figure suggests these Homo sapiens genes: NF1, MTOR, AURKA, TP53, CDKN2A

Caption: Schematic overview of underlying pathophysiology and targeted therapies in neurofibromatosis 1 (NF1)-associated malignant peripheral nerve sheath tumors (MPNSTs). MPNSTs arise from plexiform neurofibromas (pNFs) via a stepwise malignant transformation process that includes the loss of NF1 (gray box), deletion of CDKN2A, and loss of TP53 and PRC2. The hyperactivation of the Ras pathway and acquired epigenetic alterations provide therapeutic targets for various molecule inhibitors (yellow boxes) GPCR = G-protein coupled receptor; RTK = receptor tyrosine kinase; HSP = heat shock protein; MEK = mitogen-activated protein kinase; ERK = extracelluar regulated kinase; PI3K = phosphatidylinositol 3-kinase; AKT = protein kinase B; mTOR = mammalian target of rapamycin; AURKA = Aurora kinase A; BET = bromodomain and extraterminal; PRC2 = polycomb repressive complex 2; aNF = atypical neurofibroma; pNF = plexiform neurofibroma
